References for The PROTON ATPase TRANSLOCATION CONTROL 1 (PATROL1 ) Family (TC 8.A.244)
============================================================

Hashimoto-Sugimoto, M., T. Higaki, T. Yaeno, A. Nagami, M. Irie, M. Fujimi, M. Miyamoto, K. Akita, J. Negi, K. Shirasu, S. Hasezawa, and K. Iba. (2013). A Munc13-like protein in Arabidopsis mediates H+-ATPase translocation that is essential for stomatal responses. Nat Commun 4: 2215.
Notaguchi, M., M. Ichita, T. Kawasoe, K. Monda, K.I. Kurotani, T. Higaki, K. Iba, and M. Hashimoto-Sugimoto. (2024). The PATROL1 function in roots contributes to the increase in shoot biomass. Planta 260: 105.